MNXR149437: R06131

Reaction: NH4(+) + 2-Oxo acid = alpha-Amino acid
Not balanced or not checked.
Compounds:
- NH4(+) (MNXM729302; chebi:28938), H4N, charge 1, SMILES [H][N+]([H])([H])[H]
- 2-Oxo acid (MNXM730326; seedM:cpd11625), C2O3*, charge -1, SMILES [*]C(=O)C(=O)[O-]
- alpha-Amino acid (MNXM735847; seedM:cpd03077), C2H4NO2*, charge 0, SMILES [*]C([NH3+])C(=O)[O-]
EC numbers: 4.3.1.17 (L-serine ammonia-lyase); 4.3.1.18 (D-serine ammonia-lyase); 4.3.1.19 (threonine ammonia-lyase); 4.3.1.20 (erythro-3-hydroxy-L-aspartate ammonia-lyase)

The same reaction in each source database:
- ModelSEED rxn07054 (R06131): alpha-Amino acid = NH3 + 2-Oxo acid
